Pathway: pyridoxine 5'-phosphate biosynthesis
Organism: Leptospira interrogans serogroup Icterohaemorrhagiae serovar copenhageni (strain Fiocruz L1-130)

Class: Cofactor biosynthesis

Sub-pathway: pyridoxine 5'-phosphate from D-erythrose 4-phosphate
Step 3 of 5: Phosphoserine aminotransferase, gene serC (LIC_10315), UniProt Q72VI2, EC 2.6.1.52
  O-phospho-L-serine + 2-oxoglutarate = 3-phosphooxypyruvate + L-glutamate [RHEA:14329]
  4-(phosphooxy)-L-threonine + 2-oxoglutarate = (R)-3-hydroxy-2-oxo-4-phosphooxybutanoate + L-glutamate [RHEA:16573]
  Cofactors: pyridoxal 5'-phosphate
  Location: Cytoplasm
  Function: Catalyzes the reversible conversion of 3-phosphohydroxypyruvate to phosphoserine and of 3-hydroxy-2-oxo-4-phosphonooxybutanoate to phosphohydroxythreonine.
  Evidence for the pathway: by sequence model
